L-tryptophan biosynthesis

Organism: Saccharomyces cerevisiae S288C
Source: YeastPathways SGD 22.5

Reactions in order:
1. chorismate + L-glutamine => H+ + anthranilate + L-glutamate + pyruvate (EC 4.1.3.27; ANTHRANSYN-RXN)
   enzyme: anthranilate synthase, encoded by TRP2 (YER090W) + TRP3 (YKL211C)
2. N-(5-phosphoribosyl)-anthranilate + diphosphate => anthranilate + 5-phospho-α-D-ribose 1-diphosphate (EC 2.4.2.18; PRTRANS-RXN)
   enzyme: anthranilate phosphoribosyl transferase, encoded by TRP4 (YDR354W)
3. N-(5-phosphoribosyl)-anthranilate => 1-(o-carboxyphenylamino)-1'-deoxyribulose 5'-phosphate (EC 5.3.1.24; PRAISOM-RXN)
   enzyme: N-(5'-phosphoribosyl)-anthranilate isomerase, encoded by TRP1 (YDR007W)
4. H+ + 1-(o-carboxyphenylamino)-1'-deoxyribulose 5'-phosphate => (1S,2R)-1-C-(indol-3-yl)glycerol 3-phosphate + CO2 + H2O (EC 4.1.1.48; IGPSYN-RXN)
   enzyme: indole-3-glycerol phosphate synthase, encoded by TRP3 (YKL211C)
5. (1S,2R)-1-C-(indol-3-yl)glycerol 3-phosphate + L-serine => L-tryptophan + H2O + D-glyceraldehyde 3-phosphate (EC 4.2.1.20; TRYPSYN-RXN)
   enzyme: tryptophan synthetase, encoded by TRP5 (YGL026C)

Genes (5): TRP2, TRP3, TRP4, TRP1, TRP5

Identifier: TRPSYN-PWY-1
Pathway class: L-tryptophan Biosynthesis
Part of: superpathway of aromatic amino acid biosynthesis
Linked pathways: chorismate -> chorismate biosynthesis
Evidence: author statement
References: PMID 6323449, 10790693, 1943992

Summary:
Biosynthesis of the aromatic amino acids tryptophan, tyrosine, and phenylalanine proceeds via a common pathway to chorismate, at which point the pathway branches [PMID 1943992]. One branch proceeds to tryptophan, and the other to tyrosine and phenylalanine. The series of reactions to chorismate, called the shikimate pathway, and the series of reactions from chorismate to tryptophan have been found to be common to all eukaryotes and prokaryotes studied thus far (as reported in [PMID 1943992]). In contrast, there appears to be two separate routes from chorismate to tyrosine and phenylalanine, only one of which has been found in S. cerevisiae [PMID 1943992].

Aromatic amino acid biosynthesis in S. cerevisiae is controlled by a combination of feedback inhibition, activation of enzyme activity, and regulation of enzyme synthesis [PMID 1943992]. The first step in the tryptophan branch is feedback inhibited by tryptophan, and the first step in the phenylalanine-tyrosine branch is feedback inhibited by tyrosine and activated by tryptophan [PMID 1943992]. The transcriptional activator GCN4 regulates most of the genes encoding for the aromatic amino acid biosynthetic enzymes; however, no GCN4 regulation was found for TRP1 of the tryptophan branch, TYR1 of the tyrosine branch or ARO7 of the tyrosine and phenylalanine branch [PMID 1943992].
